One subsystem of OptFlux repository model iIN800, a genome-scale metabolic model of Saccharomyces cerevisiae S288C: 11 reactions and 3 genes.

1. Phosphoserine aminotransferase, EC 2.6.1.52
   2-oxo-3-hydroxy-4-phosphobutanoate_C4H7O8P + L-glutamate_C5H9NO4 <=> O-phospho-4-hydroxy-L-threonine_C4H10NO7P + 2-oxoglutarate_C5H6O5  (cytosol)
   Genes: SER1 [YOR184W]

2. Threonine synthase, EC 4.2.3.1
   O-phospho-4-hydroxy-L-threonine_C4H10NO7P => 4-hydroxy-L-threonine_C4H9NO4 + phosphate_H3O4P  (cytosol)
   Genes: THR4 [YCR053W]

3. Pyridoxamine 5'-phosphate oxidase, EC 1.4.3.5
   pyridoxine_C8H11NO3 + oxygen <=> hydrogen peroxide_H2O2 + pyridoxal_C8H9NO3  (cytosol)
   Genes: PDX3 [YBR035C]

4. Pyridoxamine 5'-phosphate oxidase, EC 1.4.3.5
   pyridoxine 5'-phosphate_C8H12NO6P + oxygen <=> pyridoxal 5'-phosphate_C8H10NO6P + hydrogen peroxide_H2O2  (cytosol)
   Genes: PDX3 [YBR035C]

5. Pyridoxamine 5'-phosphate oxidase, EC 1.4.3.5
   oxygen + NH3_H3N + pyridoxal_C8H9NO3 <=> pyridoxamine_C8H12N2O2 + hydrogen peroxide_H2O2  (cytosol)
   Genes: PDX3 [YBR035C]

6. Pyridoxine kinase, EC 2.7.1.35
   pyridoxamine_C8H12N2O2 + ATP_C10H16N5O13P3 => pyridoxamine 5'-phosphate_C8H13N2O5P + ADP_C10H15N5O10P2  (cytosol)

7. Hypothetical enzyme, EC 3.1.3.-
   pyridoxamine 5'-phosphate_C8H13N2O5P => pyridoxamine_C8H12N2O2 + phosphate_H3O4P  (cytosol)

8. Pyridoxamine 5'-phosphate oxidase, EC 1.4.3.5
   oxygen + pyridoxamine 5'-phosphate_C8H13N2O5P => pyridoxal 5'-phosphate_C8H10NO6P + NH3_H3N + hydrogen peroxide_H2O2  (cytosol)
   Genes: PDX3 [YBR035C]

9. Pyridoxamine 5'-phosphate oxidase, EC 1.4.3.5
   oxygen + pyridoxamine 5'-phosphate_C8H13N2O5P => pyridoxal 5'-phosphate_C8H10NO6P + NH3_H3N + hydrogen peroxide_H2O2  (cytosol)
   Genes: PDX3 [YBR035C]

10. Pyridoxine kinase, EC 2.7.1.35
   pyridoxal_C8H9NO3 + ATP_C10H16N5O13P3 => pyridoxal 5'-phosphate_C8H10NO6P + ADP_C10H15N5O10P2  (cytosol)

11. Pyridoxine kinase, EC 2.7.1.35
   pyridoxine_C8H11NO3 + ATP_C10H16N5O13P3 => pyridoxine 5'-phosphate_C8H12NO6P + ADP_C10H15N5O10P2  (cytosol)

Subsystem: Pyridoxine (vitamin B6) metabolism